BSG (basigin (Ok blood group))
Signalling relations curated in SPIKE. Organism: Homo sapiens.

Interacts with: PDLIM7 (IP) [PMID 16189514, 16713569]; ATXN10 (Y2H) [PMID 17145710, 17353931]; MMP1 (IP) [PMID 16189514]; UBE2A (Y2H) [PMID 19549727]; RFXANK (Y2H) [PMID 17145710, 17353931]; RANBP3 (Y2H) [PMID 17145710, 17353931]